Pathway figure: Heme biosynthetic pathway
Paper: Erythropoietic Protoporphyria. Brent D. Michaels, et al. J Clin Aesthet Dermatol. 2010 Jul;3(7):44-48. PMC2921755, F1
